Pathway figure: Terpenoid biosynthetic pathway in L
Paper: A Comprehensive Analysis of Transcriptomics and Metabolomics Reveals Key Genes Involved in Terpenes Biosynthesis Pathway of Litsea cubeba Under Light and Darkness Treatments. Jiahui Yang, et al. Int J Mol Sci. 2025 Apr;26(7). PMC11988597, F7

Caption: Schematic diagram of the terpenoid biosynthetic pathway in L. cubeba under light and darkness treatments (L1–L4 and D1–D4)
